Type: complex
Organism: Homo sapiens

Targets:
1. [this complex] up-regulates Cell_adhesion (phenotype) (indirect). PMID 25388208
2. [this complex] increases the expression of DLL1 (indirect). PMID 25786978
3. [this complex] increases the expression of JAG1 (indirect). PMID 25786978
4. [this complex] up-regulates the activity of PTK2 (indirect). PMID 15688067

Regulator: A4/b1 integrin
Identifier: SIGNOR-C162
Members: ITGB1, ITGA4